Text mining of the figure suggests these Homo sapiens genes: APC, TCF4, CTNNB1, AXIN1
Text mining of the figure suggests these Mus musculus genes: Apc, Tcf4, Ctnnb1, dm, Axin1

Caption: Molecular interactions between p53 and Wnt signaling in cancer. (A) Effects of Wnt pathway components on p53 function. These include β-catenin-dependent upregulation of P14ARF, an inhibitor of MDM2, the main negative regulator of p53. Other interactions include the modulation of p53 function by direct interaction with GSK3β, Wnt-dependent repression of p53 transcription via miR-52, and stabilization of p53 by WNT5A. Interacting Wnt pathway components are colored in red. (B,C) Biological effects of wild-type (blue symbol) and mutant p53 on different Wnt pathway components (colored in red). Inhibitory (B) and activating (C) interactions are shown. Arrows indicate activation and T-shaped arrow heads indicate inhibitory interactions. The main inhibitory effects of p53 on Wnt signaling include GSK3β and SIAH1-dependent ubiquitination of β-catenin, miRNA and lncRNA-mediated repression of Wnt target genes, and induction of secreted Wnt antagonists such as DKK1 (B). p53 stimulates Wnt signaling by increasing the expression of different WNT ligands and Fzd receptors (C).
Paper: Cross-Talk between p53 and Wnt Signaling in Cancer. Qiyun Xiao, et al. Biomolecules. 2022 Mar;12(3):453. PMC8946298, F3
Pathway figure: Cross-Talk between p53 and Wnt Signaling in Cancer
